EC 3.4.24.69: bontoxilysin (BRENDA) (part 1 of 11)
Reaction: Limited hydrolysis of proteins of the neuroexocytosis apparatus, synaptobrevin (also known as neuronal vesicle-associated membrane protein, VAMP), synaptosome-associated protein of 25 kDa (SNAP25) or syntaxin. No detected action on small molecule substrates
Class: Hydrolases > Acting on peptide bonds (peptidases) > Metalloendopeptidases
Synonyms: More, Tetanus neurotoxin, Botulinum neurotoxin, BoNT, HCE, LCE, LCA, BoNT/B, BoNT/C1, BoNT/D, BoNT/E, BoNT/F, BoNT/G, Bontoxilysin C1, NT, TeNT, type A botulinum neurotoxin, botox A, botulinum toxin, botulinum A neurotoxin light chain, type A botulinum neurotoxin protease, BoNT A, botulinum neurotoxin type B, neurotoxin A, BoNT/A LC, botulinum toxin serotype F, botulinum toxin serotype E, botulinum neurotoxin type D, botulinum neurotoxin type F, botulinum neurotoxin type A, botulinum neurotoxin type E, BoNT/A, botulinum neurotoxin B, type A botulinum neurotoxin light chain, BoNT LC, botulinum neurotoxin type C, HCB, LCD, CNT endopeptidase, botulinum neurotoxin serotype A, BoNT serotype A, BoNTE, botulinum neurotoxin serotype E, Clostridium botulinum neurotoxin type E, BoNT F, botulinum neurotoxin E, botulinum neurotoxin type G, botulinum neurotoxin serotype A light chain, BoNT LC/A, Clostridium botulinum neurotoxin serotype A, Balc424, Clostridium botulinum C2 toxin, antigen E, botulinum neurotoxin serotype B, botulinum neurotoxin serotype A endopeptidase, BoNTA endopeptidase, botulinum neurotoxin serotype C1, botulinum neurotoxin serotype D, botulinum neurotoxin serotype F, botulinum neurotoxin serotype G, Clostridium botulinum serotype D neurotoxin, botulinum neurotoxin endopeptidase, botulinum neurotoxin type A light chain, botulinum neurotoxin serotype C1 light chain protease, BoNT/C1-LC, C2 toxin, botulinum neurotoxin A light chain, BoNT/A-LC, botulinum neurotoxin A protease, Clostridium botulinum neurotoxin serotype A light chain, lcc1, botulinum toxin C3, BoNT/C3, BoNT-A, LCF, Clostridium botulinum A2 neurotoxin, botulinum neurotoxin a, type A BoNT, botulinum neurotoxin subtype A3, botulinum neurotoxin subtype A4, BoNT/A3, BoNT/A4, BoNT/A1, BoNT/A2, botulinum neurotoxin B protease, BoNT/B light chain protease, botulinum toxin type A, botulinum toxin type B, botulinum toxin type F, BoNT/B1, BoTxA, BoNT E, botulinum neurotoxin serotype BA, BoNT/A Lc endopeptidase, botulinum neurotoxin F, botulinum neurotoxin C, BoNT/C, Clostridium botulinum neurotoxin F, botulinum neurotoxin serotype A protease, BoNTA, Botulinum neurotoxin-A, Clostridium botulinum neurotoxin, BoNT serotype E, BoNT B, Botulinumtoxin A, Clostridium botulinum neurotoxin A1, serotype D botulinum neurotoxin, D-4947 L-TC, BoNT/CD, BoNT serotype F, BoNT/A5, type F toxin, BoNT/F proteolytic F toxin, LcB, botulinum neurotoxin D light chain, LC/D, botulinum neurotoxin subtype A, BoNT/F5, BoNT/F7, BoNT/T, BoNTB, BoNTC, BoNTF, subtype A4 neurotoxin, botulinum neurotoxin A subtype 1, botulinum neurotoxin A subtype 2, BoNT/A6, botulinum neurotoxin A subtype 6, BoNT/X, BoNT/B-LC, botulinum neurotoxin type HA, LC/HA, mosaic toxin, BoNT/HA, BoNT/A8, botulinum neurotoxin A8 subtype, BoNT/F-LC, botulinum neurotoxin type F light chain, LC/A, botulinum neurotoxin subtype F5, LC/F5, botulinum neurotoxin serotype H, BoNT F/A, botulinum neurotoxin X, LC/X, LHn/D, BoNT/F6, BoNT/F9, BoNT/F1, BoNT/FA, botulinum neurotoxin serotype FA, CDC69016, BoNT-F, BoNT-C, BoNT-D, BoNT-E, incobotulinumtoxinA, onabotulinumtoxinA, abobotulinumtoxinA, daxibotulinumtoxinA, botulinum neurotoxin A4, botulinum neurotoxin A3, BoNT/B6, botulinum neurotoxin subtype B6

Eisel, U.; Jarusch, W.; Goretzki, K.; Henschen, A.; Engels, J.; Weller, U.; Hudel, M.; Habermann, E.; Niemann, H. Tetanus toxin: primary structure, expression in E. coli, and homology with botulinum toxins (1986), EMBO J., 5, 2495-2502.
Organisms: Clostridium botulinum

Schiavo, G.; Benfenati, F.; Poulain, B.; Rossetto, O.; Polverino de Laureto, P.; DasGupta, B.R.; Montecucco, C. Tetanus and botulinum-B neurotoxins block neurotransmitter release by proteolytic cleavage of synaptobrevin (1992), Nature, 359, 832-835.
Organisms: Clostridium botulinum
Protein: serotypes BoNT/A, BoNT/B; BoNT/E
Reaction and mechanism: Limited hydrolysis of proteins of the neuroexocytosis apparatus, synaptobrevin (also known as neuronal vesicle-associated membrane protein, VAMP), synaptosome-associated protein of 25 kDa (SNAP25) or syntaxin. No detected action on small molecule substrates (mechanism)
Natural substrates and products: synaptobrevin + H2O -> ?
Substrates and products: catalytic activity requires reduction of the single interchain disulfide bond of the neurotoxin; activating protease activity is localized on light or L-chain of neurotoxin; Synaptobrevin + H2O -> Hydrolyzed synaptobrevin (hydrolyzed by serotypes BoNT/B); Synaptobrevin + H2O -> Hydrolyzed synaptobrevin (serotype BoNT/B: cleavage at Gln76-Phe77); Synaptobrevin + H2O -> Hydrolyzed synaptobrevin (no substrate of serotype BoNT/A or E); Synaptobrevin + H2O -> Hydrolyzed synaptobrevin (carrying synaptobrevin/VAMP-2); Synaptobrevin + H2O -> Hydrolyzed synaptobrevin (carrying Val76 instead of Gln76 is not hydrolyzed by serotype BoNT/B); Synaptobrevin + H2O -> Hydrolyzed synaptobrevin (highly specific neurotoxins)
Metals and ions: Zinc (activation requires reduction of interchain disulfide bond); Zinc (zinc-dependent endopeptidase (serotype BoNT/B))
Inhibitors (-): Ala-Ser-Gln-Phe-Glu-Thr-Ser (synthetic peptide containing cleavage site of synaptobrevin, inhibits toxin action on buccal ganglion of Aplysia californica, serotype BoNT/B, not A or E); captopril (serotype BoNT/B); EDTA (serotype BoNT/B); Gln-Phe-Glu-Thr (synthetic peptide containing cleavage site of synaptobrevin, inhibits toxin action on buccal ganglion of Aplysia californica, serotype BoNT/B, not A or E)
Temperature optimum: 37 °C (assay at)

Montecucco, C.; Schiavo, G. Mechanism of action of tetanus and botulinum neurotoxins (1994), Mol. Microbiol., 13, 1-8.
Organisms: Clostridium baratii, Clostridium butyricum, Clostridium botulinum
Protein: 7 serologically different neurotoxin types: BoNT/A-G [Clostridium botulinum]
Reaction and mechanism: Limited hydrolysis of proteins of the neuroexocytosis apparatus, synaptobrevin (also known as neuronal vesicle-associated membrane protein, VAMP), synaptosome-associated protein of 25 kDa (SNAP25) or syntaxin. No detected action on small molecule substrates (structure/function relationship) [Clostridium butyricum, Clostridium botulinum, Clostridium baratii]
Natural substrates and products: Neuroexocytosis multi-subunit complex + H2O -> ? (neurotoxin binds specifically to nerve cells, botulin neurotoxin-receptors are located on the motor neuron plasmalemma at neuromuscular junctions, neurotoxin binds via protein and lipid interaction, after binding it is internalized inside vesicles of unknown nature) [Clostridium butyricum, Clostridium botulinum, Clostridium baratii]; Neuroexocytosis multi-subunit complex + H2O -> ? (involved in limited hydrolysis of proteins of the neuroexocytosis apparatus, blocks release of neurotransmitter acetylcholine at neuromuscular junction) [Clostridium butyricum, Clostridium botulinum, Clostridium baratii]; Neuroexocytosis multi-subunit complex + H2O -> ? (causing flaccid paralysis, in contrast to spastic paralysis caused by EC 3.4.24.68, three functionally distinct domains: domain L blocks neuroexocytosis, domain HN governs cell penetration, domain HC responsible for neurospecific binding) [Clostridium butyricum, Clostridium botulinum, Clostridium baratii]; synaptobrevin + H2O -> ? (i.e. VAMP) [Clostridium butyricum, Clostridium botulinum, Clostridium baratii]; Synaptosome-associated protein + H2O -> ? (i.e. SNAP 25, protein of presynaptic membrane) [Clostridium butyricum, Clostridium botulinum, Clostridium baratii]
Substrates and products: no hydrolysis of short peptides spanning the respective cleavage sites of the target proteins [Clostridium butyricum, Clostridium botulinum, Clostridium baratii]; Proteins of neuroexocytosis apparatus + H2O -> ? [Clostridium butyricum, Clostridium botulinum, Clostridium baratii]; Synaptobrevin + H2O -> Hydrolyzed synaptobrevin (i.e. VAMP, neuronal vesicle-associated membrane protein, MW 19000, with 2 isoforms in human, chicken, in rat brain: synaptobrevin/VAMP-1 and synaptobrevin/VAMP-2, cleaves at Gln76-Phe77, the same site as botulin neurotoxin B) [Clostridium butyricum, Clostridium botulinum, Clostridium baratii]; Synaptobrevin + H2O -> Hydrolyzed synaptobrevin (hydrolyzed by serotypes BoNT/B) [Clostridium butyricum, Clostridium botulinum, Clostridium baratii]; Synaptobrevin + H2O -> Hydrolyzed synaptobrevin (serotype BoNT/B: cleavage at Ser-Ala-+-Ala-Lys) [Clostridium butyricum, Clostridium botulinum, Clostridium baratii]; Synaptobrevin + H2O -> Hydrolyzed synaptobrevin (serotype BoNT/B: cleavage at Gln-Lys-+-Leu-Ser) [Clostridium butyricum, Clostridium botulinum, Clostridium baratii]; Synaptobrevin + H2O -> Hydrolyzed synaptobrevin (hydrolyzed by serotypes D, F or G) [Clostridium butyricum, Clostridium botulinum, Clostridium baratii]; Synaptobrevin + H2O -> Hydrolyzed synaptobrevin (in vitro, in synaptosomes and in injected Aplysia neurons) [Clostridium butyricum, Clostridium botulinum, Clostridium baratii]; Synaptobrevin + H2O -> Hydrolyzed synaptobrevin (carrying synaptobrevin/VAMP-2) [Clostridium butyricum, Clostridium botulinum, Clostridium baratii]; Synaptobrevin + H2O -> Hydrolyzed synaptobrevin (carrying Val76 instead of Gln76 is not hydrolyzed by serotype BoNT/B) [Clostridium butyricum, Clostridium botulinum, Clostridium baratii]; Synaptobrevin + H2O -> Hydrolyzed synaptobrevin (highly specific neurotoxins) [Clostridium butyricum, Clostridium botulinum, Clostridium baratii]; Synaptobrevin + H2O -> Hydrolyzed synaptobrevin (serotype BoNT/B: cleavage at Ser-Gln-+-Phe-Glu (at the same site as the tetanus neurotoxin)) [Clostridium butyricum, Clostridium botulinum, Clostridium baratii]; Synaptosome-associated protein + H2O -> Hydrolyzed synaptosome-associated protein (serotype BoNT/A and E) [Clostridium butyricum, Clostridium botulinum, Clostridium baratii]; Synaptosome-associated protein + H2O -> Hydrolyzed synaptosome-associated protein (i.e. SNAP 25, protein of presynaptic membrane) [Clostridium butyricum, Clostridium botulinum, Clostridium baratii]; Synaptosome-associated protein + H2O -> Hydrolyzed synaptosome-associated protein (in vitro, in isolated synaptosomes) [Clostridium butyricum, Clostridium botulinum, Clostridium baratii]; Synaptosome-associated protein + H2O -> Hydrolyzed synaptosome-associated protein (serotype BoNT/A: cleavage at Asn-Gln-+-Arg-Ala) [Clostridium butyricum, Clostridium botulinum, Clostridium baratii]; Synaptosome-associated protein + H2O -> Hydrolyzed synaptosome-associated protein (in vitro and in injected Aplysia neurons) [Clostridium butyricum, Clostridium botulinum, Clostridium baratii]; Synaptosome-associated protein + H2O -> Hydrolyzed synaptosome-associated protein (serotype BoNT/A: cleavage at Asp-Arg-+-Ile-Met) [Clostridium butyricum, Clostridium botulinum, Clostridium baratii]; Synaptosome-associated protein + H2O -> Hydrolyzed synaptosome-associated protein (MW 25000) [Clostridium butyricum, Clostridium botulinum, Clostridium baratii]; Syntaxin + H2O -> ? (in vitro, in synaptosomes and in injected Aplysia neurons) [Clostridium butyricum, Clostridium botulinum, Clostridium baratii]; Syntaxin + H2O -> ? (serotype BoNT/C) [Clostridium butyricum, Clostridium botulinum, Clostridium baratii]
Metals and ions: Zinc (contains zinc binding motif of metalloendopeptidases His-Glu-X-X-His) [Clostridium butyricum, Clostridium botulinum, Clostridium baratii]; Zinc (atom absorption spectroscopy) [Clostridium butyricum, Clostridium botulinum, Clostridium baratii]; Zinc (1 atom of zinc per molecule botulinum neurotoxin, bound to light chain (i.e. L-chain)) [Clostridium butyricum, Clostridium botulinum, Clostridium baratii]
Activators (+): Proteases (activation by rapid cleavage of MW 150000 polypeptide chain and generation of active di-chain neurotoxin) [Clostridium butyricum, Clostridium botulinum, Clostridium baratii]; Proteases (bacterial or tissue proteases) [Clostridium butyricum, Clostridium botulinum, Clostridium baratii]
Inhibitors (-): captopril [Clostridium baratii, Clostridium botulinum, Clostridium butyricum]
Localisation: cytosol (accumulates until bacterial lysis) [Clostridium butyricum, Clostridium botulinum, Clostridium baratii]

Schiavo, G.; Montecucco, C. Tetanus and botulism neurotoxins: isolation and assay (1995), Methods Enzymol., 248, 643-652.
Organisms: Clostridium botulinum, Clostridium sp.
Protein: 7 serologically different neurotoxin types: BoNT/A-G [Clostridium botulinum]
Natural substrates and products: Neuroexocytosis multi-subunit complex + H2O -> ? (neurotoxin binds specifically to nerve cells, botulin neurotoxin-receptors are located on the motor neuron plasmalemma at neuromuscular junctions, neurotoxin binds via protein and lipid interaction, after binding it is internalized inside vesicles of unknown nature) [Clostridium sp., Clostridium botulinum]; Neuroexocytosis multi-subunit complex + H2O -> ? (causing flaccid paralysis, in contrast to spastic paralysis caused by EC 3.4.24.68, three functionally distinct domains: domain L blocks neuroexocytosis, domain HN governs cell penetration, domain HC responsible for neurospecific binding) [Clostridium sp., Clostridium botulinum]; synaptobrevin + H2O -> ? (i.e. VAMP) [Clostridium sp., Clostridium botulinum]
Substrates and products: no hydrolysis of short peptides spanning the respective cleavage sites of the target proteins [Clostridium sp., Clostridium botulinum]; Proteins of neuroexocytosis apparatus + H2O -> ? [Clostridium sp., Clostridium botulinum]; Synaptobrevin + H2O -> Hydrolyzed synaptobrevin (i.e. VAMP, neuronal vesicle-associated membrane protein, MW 19000, with 2 isoforms in human, chicken, in rat brain: synaptobrevin/VAMP-1 and synaptobrevin/VAMP-2, cleaves at Gln76-Phe77, the same site as botulin neurotoxin B) [Clostridium sp., Clostridium botulinum]; Synaptobrevin + H2O -> Hydrolyzed synaptobrevin (hydrolyzed by serotypes BoNT/B) [Clostridium sp., Clostridium botulinum]; Synaptobrevin + H2O -> Hydrolyzed synaptobrevin (hydrolyzed by serotypes D, F or G) [Clostridium sp., Clostridium botulinum]; Synaptobrevin + H2O -> Hydrolyzed synaptobrevin (carrying synaptobrevin/VAMP-2) [Clostridium sp., Clostridium botulinum]; Synaptobrevin + H2O -> Hydrolyzed synaptobrevin (highly specific neurotoxins) [Clostridium sp., Clostridium botulinum]; Synaptosome-associated protein + H2O -> Hydrolyzed synaptosome-associated protein (serotype BoNT/A and E) [Clostridium sp., Clostridium botulinum]; Syntaxin + H2O -> ? (serotype BoNT/C) [Clostridium sp., Clostridium botulinum]
Metals and ions: Zinc (the L-chain of BoNT/B is a form of zinc-endopeptidase) [Clostridium sp., Clostridium botulinum]; Zinc (0.8-1 gatom zinc/mol neurotoxin) [Clostridium sp., Clostridium botulinum]; Zinc (zinc-dependent endopeptidase (serotype BoNT/B)) [Clostridium sp., Clostridium botulinum]; Zinc (atom absorption spectroscopy) [Clostridium sp., Clostridium botulinum]
Activators (+): Proteases (activation by rapid cleavage of MW 150000 polypeptide chain and generation of active di-chain neurotoxin) [Clostridium sp., Clostridium botulinum]
Localisation: cytosol (accumulates until bacterial lysis) [Clostridium sp., Clostridium botulinum]
Subunits: synthesized as single-chain polypeptide of about MW 150000 Da, proteolytic activation yields 2-chain neurotoxin with N-terminal light (MW 50000 Da) and C-terminal heavy chains (MW 100000 Da) connected by single disulfide bonds [Clostridium sp., Clostridium botulinum]
Temperature optimum: 37 °C (assay at) [Clostridium sp., Clostridium botulinum]
Storage: -80°C, in 10 mM HEPES buffer, pH 7.2, 50 mM NaCl, after freezing in liquid N2, stable [Clostridium botulinum]
Oxidation stability: extremely sensitive to oxidants [Clostridium botulinum]
Purification: serotypes BoNT/A, B, E, C, D, F [Clostridium botulinum]

Schiavo, G.; Rossetto, O.; Santucci, A.; DasGupta, B.R.; Montecucco, C. Botulinum neurotoxins are zinc proteins (1992), J. Biol. Chem., 267, 23479-23483.
Organisms: Clostridium botulinum
Protein: serotypes BoNT/A, BoNT/B; BoNT/E
Substrates and products: neuroparalytic activity tested by intravenous injection into Balb/c mice
Metals and ions: no involvement of cobalt, copper, iron, manganese or nickel, atomic absorption spectroscopy; Zinc (contains zinc binding motif of metalloendopeptidases His-Glu-X-X-His); Zinc (atom absorption spectroscopy); Zinc (1 atom of zinc per molecule botulinum neurotoxin (MW 150000, of serotypes A, B and E, each in 2-chain form))
Inhibitors (-): 1,10-phenanthroline; dipicolinic acid; EDTA (r, Zn2+ restores)

Binz, T.; Kurazono, H.; Popoff, M.R.; Eklund, M.W.; Sakaguchi, G.; Kozaki, S.; Krieglstein, K.; Henschen, A.; Gill, D.M.; Niemann, H. Nucleotide sequence of the gene encoding Clostridium botulinum neurotoxin type D (1990), Nucleic Acids Res., 18, 5556.
Organisms: Clostridium botulinum
Protein: 7 serologically different neurotoxin types: BoNT/A-G
Substrates and products: Proteins of neuroexocytosis apparatus + H2O -> ?
Subunits: synthesized as single-chain polypeptide of about MW 150000 Da, proteolytic activation yields 2-chain neurotoxin with N-terminal light (MW 50000 Da) and C-terminal heavy chains (MW 100000 Da) connected by single disulfide bonds
Molecular weight: 146900 Da (Clostridium botulinum, serotype BoNT/D, calculated from nucleotide sequence)
Cloning: C1; Clostridium botulinum; D

Hauser, D.; Eklund, M.W.; Kurazono, H.; Binz, T.; Niemann, H.; Gill, D.M.; Boquet, P.; Popoff, M.R. Nucleotide sequence of Clostridium botulinum C1 neurotoxin (1990), Nucleic Acids Res., 18, 4924.
Organisms: Clostridium botulinum
Protein: 7 serologically different neurotoxin types: BoNT/A-G
Substrates and products: Proteins of neuroexocytosis apparatus + H2O -> ?
Subunits: synthesized as single-chain polypeptide of about MW 150000 Da, proteolytic activation yields 2-chain neurotoxin with N-terminal light (MW 50000 Da) and C-terminal heavy chains (MW 100000 Da) connected by single disulfide bonds
Molecular weight: 148700 Da (Clostridium botulinum, serotype BoNT/C1, calculated from nucleotide sequence)
Cloning: C1; Clostridium botulinum

Saathyamoorthy, V.; DasGupta, B.R. Separation, purification, partial characterization and comparison of the heavy and light chains of botulinum neurotoxin types A, B, and E (1985), J. Biol. Chem., 260, 10461-10466.
Organisms: Clostridium botulinum
Protein: serotypes BoNT/A, BoNT/B; BoNT/E
Subunits: dimer (1 * 50000 + 1 * 102000, Clostridium botulinum, serotype BoNT/E, calculated from amino acid sequence, 1 * 51000 + 1 * 104000, Clostridium botulinum, serotype BoNT/B, calculated from amino acid sequence, 1 * 53000 + 1 * 97000, Clostridium botulinum, serotype BoNT/A, calculated from amino acid sequence); serotype BoNT/E: single-chain polypeptide, serotype BoNT/B: mixture of single- and 2-chain molecules, serotype BoNT/A: 2-chain molecule
Molecular weight: comparison of amino acid sequences of H- and L-chains of serotypes A, B and E; amino acid content; 50000 Da (1 * 50000 + 1 * 102000, Clostridium botulinum, serotype BoNT/E, calculated from amino acid sequence, 1 * 51000 + 1 * 104000, Clostridium botulinum, serotype BoNT/B, calculated from amino acid sequence, 1 * 53000 + 1 * 97000, Clostridium botulinum, serotype BoNT/A, calculated from amino acid sequence); 51000 Da (1 * 50000 + 1 * 102000, Clostridium botulinum, serotype BoNT/E, calculated from amino acid sequence, 1 * 51000 + 1 * 104000, Clostridium botulinum, serotype BoNT/B, calculated from amino acid sequence, 1 * 53000 + 1 * 97000, Clostridium botulinum, serotype BoNT/A, calculated from amino acid sequence); 53000 Da (1 * 50000 + 1 * 102000, Clostridium botulinum, serotype BoNT/E, calculated from amino acid sequence, 1 * 51000 + 1 * 104000, Clostridium botulinum, serotype BoNT/B, calculated from amino acid sequence, 1 * 53000 + 1 * 97000, Clostridium botulinum, serotype BoNT/A, calculated from amino acid sequence); 97000 Da (1 * 50000 + 1 * 102000, Clostridium botulinum, serotype BoNT/E, calculated from amino acid sequence, 1 * 51000 + 1 * 104000, Clostridium botulinum, serotype BoNT/B, calculated from amino acid sequence, 1 * 53000 + 1 * 97000, Clostridium botulinum, serotype BoNT/A, calculated from amino acid sequence); 102000 Da (1 * 50000 + 1 * 102000, Clostridium botulinum, serotype BoNT/E, calculated from amino acid sequence, 1 * 51000 + 1 * 104000, Clostridium botulinum, serotype BoNT/B, calculated from amino acid sequence, 1 * 53000 + 1 * 97000, Clostridium botulinum, serotype BoNT/A, calculated from amino acid sequence); 104000 Da (1 * 50000 + 1 * 102000, Clostridium botulinum, serotype BoNT/E, calculated from amino acid sequence, 1 * 51000 + 1 * 104000, Clostridium botulinum, serotype BoNT/B, calculated from amino acid sequence, 1 * 53000 + 1 * 97000, Clostridium botulinum, serotype BoNT/A, calculated from amino acid sequence); 150000 Da (Clostridium botulinum, serotype BoNT/A, SDS-PAGE, calculated from amino acid sequence); 152000 Da (Clostridium botulinum, serotype BoNT/E, calculated from amino acid sequence); 155000 Da (Clostridium botulinum, serotype BoNT/B, calculated from amino acid sequence)
Purification: serotypes BoNT/A, B, E (and their H-chain and L-chain); serotypes BoNT/A, B, E, C, D, F

Thompson, D.E.; Brehm, J.K.; Oultram, J.D.; Swinfield, T.J.; Shone, C.C.; Atkinson, T.; Melling, J.; Minton, N.P. The complete amino acid sequence of the Clostridium botulinum type A neurotoxin, deduced by nucleotide sequence analysis of the encoding gene (1990), Eur. J. Biochem., 189, 73-81.
Organisms: Clostridium botulinum
Molecular weight: comparison of amino acid sequences of botulinum serotype BoNT/A and tetanus neurotoxin; 149500 Da (Clostridium botulinum, serotype BoNT/A, calculated from nucleotide sequence)
Cloning: expressed in Escherichia coli TG1; serotypes BoNT/A (3 fragments encompassing the structural gene)

Binz, T.; Kurazono, H.; Wille, M.; Frevert, J.; Wernars, K.; Niemann, H. The complete sequence of botulinum neurotoxin type A and comparison with other clostridial neurotoxins (1990), J. Biol. Chem., 265, 9153-9158.
Organisms: Clostridium botulinum
Protein: strains 62A (serotype A) or Beluga (serotype E)
Metals and ions: Zinc (contains zinc binding motif of metalloendopeptidases His223-Glu-Leu-Ile-His-X-X-His230)
Molecular weight: comparison of amino acid sequences of botulinum serotype BoNT/A and tetanus neurotoxin; 149400 Da (Clostridium botulinum, serotype BoNT/A, calculated from nucleotide sequence)
Cloning: serotypes BoNT/A

Simpson, L.L.; Schmidt, J.J.; Middlebrook, J.L. Isolation and characterization of the botulinum neurotoxins (1988), Methods Enzymol., 165, 76pp.
Organisms: Clostridium sp.
Purification: serotypes BoNT/A to F

Schiavo, G.; Santucci, A.; DasGupta, B.R.; Mehta, P.P.; Jontes, J.; Benfenati, F.; Wilson, M.C.; Montecucco, C. Botulinum neurotoxins serotypes A and E cleave SNAP-25 at distinct COOH-terminal peptide bonds (1993), FEBS Lett., 335, 99-103.
Organisms: Clostridium botulinum
Natural substrates and products: synaptobrevin + H2O -> ? (i.e. VAMP); synaptobrevin + H2O -> ? (synaptic vesicle-associated membrane protein, neurotoxin responsible for human and animal botulism)
Substrates and products: Synaptobrevin + H2O -> Hydrolyzed synaptobrevin (i.e. VAMP, neuronal vesicle-associated membrane protein, MW 19000, with 2 isoforms in human, chicken, in rat brain: synaptobrevin/VAMP-1 and synaptobrevin/VAMP-2, cleaves at Gln76-Phe77, the same site as botulin neurotoxin B); Synaptobrevin + H2O -> Hydrolyzed synaptobrevin (no substrate of serotype BoNT/A or E); Synaptosome-associated protein + H2O -> Hydrolyzed synaptosome-associated protein (highly specific neurotoxins); Synaptosome-associated protein + H2O -> Hydrolyzed synaptosome-associated protein (serotype BoNT/A and E); Synaptosome-associated protein + H2O -> Hydrolyzed synaptosome-associated protein (in vitro, in isolated synaptosomes); Synaptosome-associated protein + H2O -> Hydrolyzed synaptosome-associated protein (serotype BoNT/E: cleavage at Arg180-Ile181); Synaptosome-associated protein + H2O -> Hydrolyzed synaptosome-associated protein (native and recombinant protein); Synaptosome-associated protein + H2O -> Hydrolyzed synaptosome-associated protein (serotype BoNT/A: cleavage at Gln197-Arg198)
Metals and ions: Zinc (zinc-dependent endopeptidase)
Temperature optimum: 37 °C (assay at)

Schiavo, G.; Rossetto, O.; Catsicas, S.; Polverino de Laureto, P.; DasGupta, B.R.; Benfenati, F.; Montecucco, C. Identification of the nerve terminal targets of botulinum neurotoxin serotypes A, D, and E (1993), J. Biol. Chem., 268, 23784-23787.
Organisms: Clostridium sp., Clostridium sp. F
Protein: F; serotypes BoNT/A, B, D, E [Clostridium sp.]; F [Clostridium sp. F]
Natural substrates and products: Synaptosome-associated protein + H2O -> ? (i.e. SNAP 25, protein of presynaptic membrane) [Clostridium sp.]
Substrates and products: the botulinum neurotoxins are divided into two groups: the A-E type and the B-D-F-tetanus toxin type [Clostridium sp., Clostridium sp. F]; N-ethylmaleimide sensitive factor (i.e. NSF), alpha/beta-SNAP or gamma-SNAP [Clostridium sp., Clostridium sp. F]; Synaptobrevin + H2O -> Hydrolyzed synaptobrevin (i.e. VAMP, neuronal vesicle-associated membrane protein, MW 19000, with 2 isoforms in human, chicken, in rat brain: synaptobrevin/VAMP-1 and synaptobrevin/VAMP-2, cleaves at Gln76-Phe77, the same site as botulin neurotoxin B) [Clostridium sp., Clostridium sp. F]; Synaptobrevin + H2O -> Hydrolyzed synaptobrevin (serotype BoNT/D: cleavage at Lys61-Leu62) [Clostridium sp., Clostridium sp. F]; Synaptobrevin + H2O -> Hydrolyzed synaptobrevin (carrying synaptobrevin/VAMP-2) [Clostridium sp., Clostridium sp. F]; Synaptobrevin + H2O -> Hydrolyzed synaptobrevin (both isoforms are cleaved at the same rate) [Clostridium sp.]; Synaptobrevin + H2O -> Hydrolyzed synaptobrevin (carrying Val76 instead of Gln76 is not hydrolyzed by serotype BoNT/B) [Clostridium sp.]; Synaptobrevin + H2O -> Hydrolyzed synaptobrevin (highly specific neurotoxins) [Clostridium sp.]; Synaptosome-associated protein + H2O -> Hydrolyzed synaptosome-associated protein (serotype BoNT/A and E) [Clostridium sp.]; Synaptosome-associated protein + H2O -> Hydrolyzed synaptosome-associated protein (i.e. SNAP 25, protein of presynaptic membrane) [Clostridium sp.]
Metals and ions: Zinc (zinc-dependent endopeptidase) [Clostridium sp.]
Inhibitors (-): captopril [Clostridium sp.]; EDTA [Clostridium sp.]
Temperature optimum: 37 °C (assay at) [Clostridium sp.]

Schiavo, G.; Shone, C.C.; Rossetto, O.; Alexander, F.C.G.; Montecucco, C. Botulinum neurotoxin serotype F is a zinc endopeptidase specific for VAMP/synaptobrevin (1993), J. Biol. Chem., 268, 11516-11519.
Organisms: Clostridium sp., Clostridium sp. F
Protein: F [Clostridium sp., Clostridium sp. F]
Substrates and products: Synaptobrevin + H2O -> Hydrolyzed synaptobrevin (i.e. VAMP, neuronal vesicle-associated membrane protein, MW 19000, with 2 isoforms in human, chicken, in rat brain: synaptobrevin/VAMP-1 and synaptobrevin/VAMP-2, cleaves at Gln76-Phe77, the same site as botulin neurotoxin B) [Clostridium sp., Clostridium sp. F]; Synaptobrevin + H2O -> Hydrolyzed synaptobrevin (serotype BoNT/F: cleavage at Gln-Lys) [Clostridium sp., Clostridium sp. F]; Synaptobrevin + H2O -> Hydrolyzed synaptobrevin (both isoforms are cleaved at the same rate) [Clostridium sp., Clostridium sp. F]; Synaptobrevin + H2O -> Hydrolyzed synaptobrevin (highly specific neurotoxins) [Clostridium sp., Clostridium sp. F]
Metals and ions: no involvement of cobalt, copper, iron, manganese or nickel, atomic absorption spectroscopy [Clostridium sp.]; Zinc (zinc-dependent endopeptidase) [Clostridium sp.]; Zinc (atom absorption spectroscopy) [Clostridium sp.]; Zinc (1 atom of zinc per molecule botulinum neurotoxin, bound to light chain (i.e. L-chain)) [Clostridium sp.]
Inhibitors (-): 1,10-phenanthroline (r, Zn2+ restores) [Clostridium sp.]; captopril [Clostridium sp.]; EDTA (r, Zn2+ restores) [Clostridium sp.]
Molecular weight: amino acid sequence similarity of clostridial neurotoxins [Clostridium sp.]
Temperature optimum: 37 °C (assay at) [Clostridium sp.]

Schiavo, G.; Malizio, C.; Trimble, W.S.; Polverino de Laureto, P.; Milan, G.; Sugiyama, H.; Johnson, E.A.; Montecucco, C. Botulinum G neurotoxin cleaves VAMP/synaptobrevin at a single Ala-Ala peptide bond (1994), J. Biol. Chem., 269, 20213-20216.
Organisms: Clostridium botulinum, Clostridium botulinum type G
Protein: serotypes BoNT/A, BoNT/B; BoNT/C, BoNT/D; type G strain [Clostridium botulinum]; type G strain [Clostridium botulinum type G]
Substrates and products: catalytic activity requires reduction of the single interchain disulfide bond of the neurotoxin [Clostridium botulinum, Clostridium botulinum type G]; the clostridial neurotoxins differ from other proteases in the recognition of the tertiary structure of the target rather than the sequence of the peptide bond to be cleaved [Clostridium botulinum, Clostridium botulinum type G]; synaptotagmin, synaptophysin [Clostridium botulinum, Clostridium botulinum type G]; Recombinant glutathione S-methyltransferase VAMP-2 fusion protein + H2O -> Hydrolyzed recombinant glutathione S-methyltransferase VAMP-2 fusion protein (product: 2 proteolytic fragments, MW 36000 and MW 6000) [Clostridium botulinum]; Synaptobrevin + H2O -> Hydrolyzed synaptobrevin (i.e. VAMP, neuronal vesicle-associated membrane protein, MW 19000, with 2 isoforms in human, chicken, in rat brain: synaptobrevin/VAMP-1 and synaptobrevin/VAMP-2, cleaves at Gln76-Phe77, the same site as botulin neurotoxin B) [Clostridium botulinum, Clostridium botulinum type G]; Synaptobrevin + H2O -> Hydrolyzed synaptobrevin (serotype BoNT/B: cleavage at -Asp-Gln-+-Lys-Leu-, serotype BoNT/G: cleavage at Ala83-Ala84 (VAMP-1), Ala81-Ala82 (VAMP-2)) [Clostridium botulinum, Clostridium botulinum type G]; Synaptobrevin + H2O -> Hydrolyzed synaptobrevin (carrying synaptobrevin/VAMP-2) [Clostridium botulinum]; Synaptobrevin + H2O -> Hydrolyzed synaptobrevin (both isoforms are cleaved at the same rate) [Clostridium botulinum]; Synaptobrevin + H2O -> Hydrolyzed synaptobrevin (carrying Val76 instead of Gln76 is not hydrolyzed by serotype BoNT/B) [Clostridium botulinum]; Synaptobrevin + H2O -> Hydrolyzed synaptobrevin (highly specific neurotoxins) [Clostridium botulinum]; Synaptosome-associated protein + H2O -> Hydrolyzed synaptosome-associated protein (no substrate of serotype BoNT/G) [Clostridium botulinum]; Syntaxin + H2O -> ? (no substrate of serotype BoNT/G) [Clostridium botulinum]
Metals and ions: Zinc (activation requires reduction of interchain disulfide bond) [Clostridium botulinum]; Zinc (contains zinc binding motif of metalloendopeptidases His-Glu-X-X-His) [Clostridium botulinum]; Zinc (zinc-dependent endopeptidase) [Clostridium botulinum]
Inhibitors (-): 1,10-phenanthroline [Clostridium botulinum]; captopril [Clostridium botulinum]; EDTA [Clostridium botulinum]
Temperature optimum: 37 °C (assay at) [Clostridium botulinum]